Induction of Cell-Cell Fusion

Organism: Homo sapiens
Source: Reactome R-HSA-9733458; GO: symbiont-mediated induction of syncytium formation (GO:0060141)

Many enveloped viruses induce multinucleated cells (syncytia) in later stages of viral infection. The membrane fusion that drives these cell-cell fusion events are caused by the same machinery that underlies viral entry. The presence of infected syncytial pneumocytes in severe COVID-19 patients is well established (Zhang et al., 2021). However, it is currently unclear if syncytia formation is also a feature of milder or asymptomatic SARS-CoV-2 infections. These syncytia are also thought to facilitate replication and evasion of the host immune response (for a recent review on Spike-mediated fusion and syncytia formation see Rajah et al, 2022). Experiments that utilize co-cultures of human cells expressing the receptor ACE2 with cells expressing SARS-CoV-2 spike protein, result in synapse-like intercellular contacts that initiate cell-cell fusion, producing syncytia resembling those we identify in lungs of COVID-19 patients (Sanders et al., 2021). Studies on SARS-CoV-2 identified similar syncytia (Buchrieser et al., 2020; Hoffmann et al., 2020a; Ou et al., 2020; Xia et al., 2020). Formation of the ACE2/spike protein complex drives fusion events that proceed from finger-like projections, forming synapses between cells to development of a fusion pore and subsequent membrane fusion (reviewed in Rajah et al, 2022; Rey, 2021). Notably cleaving the spike protein into S1 and S2 sub-fragments appears to increase the probability of S1/ACE2 fusion (Hoffmann et al., 2020a).
The Alpha, Beta, and Delta variants of SARS-CoV-2 display enhanced syncytia formation (Cheng et al, 2021; Rajah et al, 2021). An additional phenomenon with SARS-CoV-2 syncytia is their targeting of lymphocytes for internalization and cell-in-cell mediated elimination, potentially contributing to lymphopenia and pathogenesis in COVID-19 patients (Zhang et al, 2021).
Evidence (PubMed): 34213849, 33879858, 32362314, 32231345, 34606831, 34601723, 34311586, 33890572, 33051876, 32221306

Part of: Late SARS-CoV-2 Infection Events

Steps in order:

Step 1. Spike Trimer Translocates to the Plasma Membrane
Inputs: fully glycosylated Spike trimer [endoplasmic reticulum-Golgi intermediate compartment membrane]
Outputs: Spike trimer [plasma membrane]
SARS-CoV-2 Spike protein (S) is present on the surface of infected cells (Buchrieser et al, 2021). During COPI (retrograde) transport from Golgi to the ERGIC, leakage of the S protein can occur from vesicles, due to inefficient binding of Spike to COPI. As a result, S appears to leak to the surface where it accumulates and can direct the formation of multinucleate syncytia. Additional results indicate that S is not efficiently endocytosed from the cell surface (Cattin-Ortolá et al, 2021).
Where:
  fully glycosylated Spike trimer = complex of 3 fully glycosylated Spike
  fully glycosylated Spike: with N4-(N-acetylamino)glucosyl-L-asparagine at 1074, N4-(N-acetylamino)glucosyl-L-asparagine at 122, N4-(N-acetylamino)glucosyl-L-asparagine at 603, N4-(N-acetylamino)glucosyl-L-asparagine at 61, N4-(N-acetylamino)glucosyl-L-asparagine at 709, N4-(N-acetylamino)glucosyl-L-asparagine at 717, N4-(N-acetylamino)glucosyl-L-asparagine at 801, N4-(N-acetylamino)glucosyl-L-asparagine at 234, palmitoylated-L-cysteine, N4-(N-acetylamino)glucosyl-L-asparagine at 1098, N4-(N-acetylamino)glucosyl-L-asparagine at 1134, N4-(N-acetylamino)glucosyl-L-asparagine at 1173, N4-(N-acetylamino)glucosyl-L-asparagine at 149, N4-(N-acetylamino)glucosyl-L-asparagine at 165, N4-(N-acetylamino)glucosyl-L-asparagine at 17, N4-(N-acetylamino)glucosyl-L-asparagine at 282, N4-(N-acetylamino)glucosyl-L-asparagine at 331, N4-(N-acetylamino)glucosyl-L-asparagine at 343, N4-(N-acetylamino)glucosyl-L-asparagine at 616, N4-(N-acetylamino)glucosyl-L-asparagine at 657, N4-(N-acetylamino)glucosyl-L-asparagine at 74, N4-(N-acetylamino)glucosyl-L-asparagine at 1158, N4-(N-acetylamino)glucosyl-L-asparagine at 1194
  Spike trimer = complex of 3 fully glycosylated Spike
Evidence (PubMed): 34504087, 33051876
Follows, from another pathway: Spike translocates to ERGIC (in Maturation of spike protein)
Followed by: step 2

Step 2. Viral Spike Binds to ACE2 on Uninfected Cell
Inputs: Spike trimer + glycosylated-ACE2
Outputs: Spike trimer:ACE2
Location: plasma membrane
Excess SARS-CoV-2 spike protein accumulates in the plasma membrane, apparently leaking from transport processes in the ER-Golgi network (Buchrieser et al, 2021; Cattin-Ortolá et al, 2021). It binds to glycosylated angiotensin converting enzyme 2 (ACE2) embedded within an adjacent cell plasma membrane (Zhang et al 2020; Sanders et al, 2021).
Where:
  glycosylated-ACE2: with N4-glycosyl-L-asparagine at 53, N4-glycosyl-L-asparagine at 90, N4-glycosyl-L-asparagine at 103, N4-glycosyl-L-asparagine at 322, N4-glycosyl-L-asparagine at 432, N4-glycosyl-L-asparagine at 546
  Spike trimer:ACE2 = complex of Spike trimer, glycosylated-ACE2
Evidence (PubMed): 34504087, 33890572, 33051876, 32125455
Followed by: step 3

Step 3. FURIN Mediated SARS-CoV-2 Spike Protein Cleavage
Inputs: Spike trimer:ACE2
Outputs: S1 trimer:ACE2:S2 trimer
Location: plasma membrane
Catalyst: Furin, serine-type endopeptidase activity (EC 3.4.21.-)
Inhibitors (-): Spike:heparin [extracellular region]
In a SARS-CoV-2 infection the cellular protease furin cleaves the spike protein at the S1/S2 site and that cleavage is essential for S-protein-mediated cell-cell fusion and entry into human lung cells. The furin cleavage site promotes increased spike cleavage that has implications for pathogenesis (Hoffman et al. 2020; Johnson et al, 2021). Furin is associated with the plasma membrane of host cells and mediates the hydrolytic cleavage of SARS-CoV-2 Spike (S) protein associated with ACE2. Spike cleavage by furin is affected by O-glycosylations around the cleavage site at position 685-686. In particular the P681 mutation, which occurs in the SARS-CoV-2 alpha and delta variants, results in decreased O-glycosylation, increased furin cleavage, and increased syncytia formation which may contribute to increased viral infectivity (Zhang et al, 2021a).
Heparin binding to SARS-CoV-2 spike (S) effectively inhibits its cleavage into S1, S2 by furin. Unfractionated heparin (UFH) exhibits a higher furin inhibitory potency than the low-molecular-weight heparin (LMWH) (Paiardi et al, 2021).
However, cleavage at the S1/S2 site occurs to some extent even if furin is absent, presumably due to the action of other proprotein convertases (Papa et al, 2021; Jaimes et al, 2020; reviewed by Takeda, 2022). Additionally it appears that, in the absence of furin-mediated priming of S, TMPRSS2 promotes the secretion of a shed form of ACE2 (sACE2) that favors cell-to-cell fusion (Essalmani et al, 2022).
Where:
  S1 trimer:ACE2:S2 trimer = complex of S1:S2 trimer, glycosylated-ACE2
  S1:S2 trimer = complex of 3 complex N-glycan-PALM-Spike S1 Fragment (S), 3 complex N-glycan-PALM-Spike S2 Fragment (S)
  complex N-glycan-PALM-Spike S1 Fragment (S): with palmitoylated-L-cysteine, N4-(N-acetylamino)glucosyl-L-asparagine at 122, N4-(N-acetylamino)glucosyl-L-asparagine at 603, N4-(N-acetylamino)glucosyl-L-asparagine at 61, N4-(N-acetylamino)glucosyl-L-asparagine at 234, N4-(N-acetylamino)glucosyl-L-asparagine at 149, N4-(N-acetylamino)glucosyl-L-asparagine at 165, N4-(N-acetylamino)glucosyl-L-asparagine at 17, N4-(N-acetylamino)glucosyl-L-asparagine at 282, N4-(N-acetylamino)glucosyl-L-asparagine at 331, N4-(N-acetylamino)glucosyl-L-asparagine at 343, N4-(N-acetylamino)glucosyl-L-asparagine at 616, N4-(N-acetylamino)glucosyl-L-asparagine at 657, N4-(N-acetylamino)glucosyl-L-asparagine at 74
  complex N-glycan-PALM-Spike S2 Fragment (S): with palmitoylated-L-cysteine, N4-(N-acetylamino)glucosyl-L-asparagine at 1074, N4-(N-acetylamino)glucosyl-L-asparagine at 801, N4-(N-acetylamino)glucosyl-L-asparagine at 1098, N4-(N-acetylamino)glucosyl-L-asparagine at 1134, N4-(N-acetylamino)glucosyl-L-asparagine at 1173, N4-(N-acetylamino)glucosyl-L-asparagine at 1158, N4-(N-acetylamino)glucosyl-L-asparagine at 1194, N4-(N-acetylamino)glucosyl-L-asparagine at 709, N4-(N-acetylamino)glucosyl-L-asparagine at 717
  Spike:heparin = complex of heparin, S3:M:E:encapsidated SARS-CoV-2 genomic RNA: 7a:O-glycosyl 3a tetramer
  heparin = heparin [Guide to Pharmacology:4214]
  S3:M:E:encapsidated SARS-CoV-2 genomic RNA: 7a:O-glycosyl 3a tetramer = complex of S3:M lattice:E protein, 7a:O-glycosyl 3a tetramer, encapsidated SARS-CoV-2 genomic RNA
  S3:M lattice:E protein = complex of 75 fully glycosylated Spike trimer, M lattice, 3 Ub-3xPalmC-E pentamer
  M lattice = complex of 600 M(1-221), 600 N-glycan M {N-glycosylated residue at 5}
  Ub-3xPalmC-E pentamer = complex of 5 Ub-3xPalmC-E
  Ub-3xPalmC-E: with palmitoylated-L-cysteine at 40, palmitoylated-L-cysteine at 43, palmitoylated-L-cysteine at 44, ubiquitinylated lysine at 63
  7a:O-glycosyl 3a tetramer = complex of 7a, O-glycosyl 3a tetramer
  O-glycosyl 3a tetramer = complex of 4 O-glycosyl 3a
  O-glycosyl 3a: with O-glycosyl-L-threonine
  encapsidated SARS-CoV-2 genomic RNA = complex of m7G(5')pppAm-capped, polyadenylated SARS-CoV-2 genomic RNA (plus strand) (MN908947.3), 150 N dimer
  m7G(5')pppAm-capped, polyadenylated SARS-CoV-2 genomic RNA (plus strand) (MN908947.3): with 5'-end (N7-methyl 5'-triphospho-guanosine)-(2'-O-methyl-adenosine)(2−) residue at 1, Poly(A) at 29903
  N dimer = complex of 2 SUMO1-K62-ADPr-p-11S,2T-metR95,177-N {adenosine diphosphoribosyl (ADP-ribosyl) modified residue, O-phospho-L-serine at 188, O-phospho-L-serine at 206, O-phospho-L-serine at 176, O-phospho-L-serine at 180, O-phospho-L-serine at 184, O-phospho-L-serine at 194, O-phospho-L-threonine at 198, O-phospho-L-serine at 202, O-phospho-L-serine at 201, O-phospho-L-threonine at 205, O-phospho-L-serine at 23, O-phospho-L-serine at 79, O-phospho-L-serine at 183, omega-N-methyl-L-arginine at 95, omega-N-methyl-L-arginine at 177, sumoylated lysine at 61}
Evidence (PubMed): 35343766, 32532959, 32362314, 32512386, 34561887, 34929169, 34732583, 33493182, 33494095
Follows, from another pathway: FURIN translocates to the plasma membrane (in SMAD2/SMAD3:SMAD4 heterotrimer regulates transcription)
Followed by: step 4

Step 4. S1,S2 Dissociate from S1:ACE2:S2
Inputs: S1 trimer:ACE2:S2 trimer
Outputs: S2 trimer + 2 complex N-glycan-PALM-Spike S1 Fragment (S) + S1:ACE2
Location: plasma membrane
After the cleavage of ACE2-bound SARS-CoV-2 Spike into S1 and S2 both fragments dissociate from the S1:ACE2:S2 complex, exposing S2 to host endonucleases. In particular, the Spike RBDs on the S1 fragment trimer can bind to more than one ACE2 molecule which, after cleavage of S, can lead to dissociation of S1:ACE2 from S2, as well as the S1 trimer itself. This process is driven by a change in the RBD conformation from closed to open while bound to ACE2, leaving a trimeric ring of S1 molecules that are attached to the S2 core only through contacts with its two small intermediate subdomains (Benton et al, 2020; reviewed in Rey, 2021).
Where:
  S2 trimer = complex of 3 complex N-glycan-PALM-Spike S2 Fragment (S)
  S1:ACE2 = complex of complex N-glycan-PALM-Spike S1 fragment trimer, glycosylated-ACE2
  complex N-glycan-PALM-Spike S1 fragment trimer = complex of 3 complex N-glycan-PALM-Spike S1 Fragment (S)
Evidence (PubMed): 34213849, 32942285
Followed by: step 5

Step 5. S2 Cleavage by TMPRSS2 Exposes S2' Initiating Cell-Cell Fusion
Inputs: S2 trimer
Outputs: 3 FP (S) + 3 S(686-815) {palmitoylated-L-cysteine, N4-(N-acetylamino)glucosyl-L-asparagine at 801, N4-(N-acetylamino)glucosyl-L-asparagine at 709, N4-(N-acetylamino)glucosyl-L-asparagine at 717}
Location: plasma membrane
Catalyst: TMPRSS2, serine-type endopeptidase activity (EC 3.4.21.-)
Activated by: ANOs
SARS-CoV-2 fusion protein (S2', FP, fusion peptide) is a protein (458 aa) which is cleaved from the S2 fragment by TMPRSS2 and possibly other unknown host endopeptidases (Bestle et al, 2020; Navaratnarajah et al, 2021; reviewed by Takeda, 2022). S2' initiates membrane fusion by oligomerizing into an aggregated β-sheet conformation, especially when situated in cholesterol containing membrane regions. This conformation supports local membrane perturbations, a prerequisite for creation of point-like protrusions of membrane, leading to the formation of a fusion pore. Multiple membrane active regions of the Spike protein might be involved in membrane fusion in a concerted or synergistic fashion, see (Chakrabortya and Bhattacharjya, 2020) for review.
In SARS-CoV-2, inhibition of actin polymerization blocked fusion, consistent with a putative role for cortical actomyosin-generated mechanical forces in fusion pore formation. Membrane cholesterol is required for fusion but is delivered via a raft-independent mechanism; cholesterol present in the plasma membrane greatly enhanced viral-spoke association and membrane fusion (Sanders et al, 2021). Of all proteins in viruses that infect humans, SARS-CoV-2 spike features the highest cysteine content, and it appears palmitoylation (a non-enzymatic modification) of these cysteines is essential for its ability to initiate membrane fusion (Sanders et al, 2021; Nguyen et al, 2021; Li et al, 2022). Additionally it appears that Ca2+-activated TMEM6 family transmembrane transport proteins, in particular ubiquitous anoctamin-6 (ANO6, TMEM16F), are essential for cell-cell fusion. TMEM16 phospholipid scramblases translocate phospholipids bidirectionally between the plasma membrane leaflets which can serve as a fusion signal (Braga et al, 2021; Whitlock & Chernomordik, 2021).
Where:
  FP (S): with palmitoylated-L-cysteine, N4-(N-acetylamino)glucosyl-L-asparagine at 1074, N4-(N-acetylamino)glucosyl-L-asparagine at 1098, N4-(N-acetylamino)glucosyl-L-asparagine at 1134, N4-(N-acetylamino)glucosyl-L-asparagine at 1173, N4-(N-acetylamino)glucosyl-L-asparagine at 1158, N4-(N-acetylamino)glucosyl-L-asparagine at 1194
  ANOs = any of ANO1, ANO10, ANO2, ANO3, ANO4, ANO5, ANO6, ANO7, ANO8(1-1232), ANO9
Evidence (PubMed): 32721790, 34528721, 34613786, 32703818, 34561887, 32942285, 33890572, 33310888, 33051876, 33581114, 33827113

Participating genes (13): ACE2, ANO1, ANO10, ANO2, ANO3, ANO4, ANO5, ANO6, ANO7, ANO8, ANO9, FURIN, TMPRSS2
Severe acute respiratory syndrome coronavirus 2 genes: 3a, 7a, E, M, MN908947.3, N, S